Premature cell differentiation
Key event 1979, AOP-Wiki

Level of organisation: Organ
Upstream events: Activation of Tumor Protein 53
Downstream events: decline, neural progenitor cells

Part of:
- Ionizing radiation-induced DNA damage leads to microcephaly via apoptosis and premature cell differentiation (AOP 441, as key event)